Acsl1 (MGI:MGI:102797)
GO-CAM causal activity model. Organism: Mus musculus.

Annotated activities:
- Acsl1 acts causally upstream of or within adiponectin-activated signaling pathway [mutant phenotype: PMID 20667975]
- Acsl1 has protein serine/threonine kinase activator activity [genetic interaction: PMID 20667975]
Other statements:
- Acsl1 (located in mitochondrion (part of brain)) [high throughput direct assay: PMID 14651853]
- Acsl1 (located in mitochondrion (part of heart)) [high throughput direct assay: PMID 14651853]
- Acsl1 (located in mitochondrion (part of liver)) [high throughput direct assay: PMID 14651853]
- Acsl1 (located in mitochondrion (part of metanephros)) [high throughput direct assay: PMID 14651853]
- Acsl1 (located in mitochondrion) [high throughput direct assay: PMID 18614015]